Dnaja3: innate immunity interactions
Curated in InnateDB. Organism: Mus musculus.

- Complex of 291 interactors (physical association; G3bp1 rna, Mug1 rna, Sepsecs rna, Kif24 rna, Rtn3 rna, Tmem210 rna, Bpifb5 rna, Bcas1 rna, Mamld1 rna, 4933411K16Rik rna, Mfge8 rna, Tead3 rna, Cope rna, P4htm rna, Dnttip1 rna, Rab11fip2 rna, Dnajc10 rna, Src rna, Fbxo28 rna, Fstl4 rna, Mrpl15 rna, Zc3h10 rna, Mob3b rna, Mt4 rna, Bdkrb1 rna, Hmox1 rna, 6030452D12Rik rna, Ubr3 rna, Ikbke rna, Ctnna1 rna, Dcaf7 rna, Kndc1 rna, Camk1g rna, Dcaf5 rna, Hira rna, Ranbp2 rna, Kpnb1 rna, Mink1 rna, BC025446 rna, 1700019G17Rik rna, Ddx17 rna, Taar9 rna, Pgf rna, Mapk8ip2 rna, Rps2 rna, Slc25a4 rna, Chid1 rna, Slc25a1 rna, Pycrl rna, Tmprss3 rna, Gm6460 rna, Draxin rna, Tnxb rna, Fus rna, Rangap1 rna, Stk17b rna, Gtpbp6 rna, Fgfr4 rna, Miox rna, 2310061C15Rik rna, Tnrc6c rna, Nlrc5 rna, Epn1 rna, Dlst rna, Neu1 rna, Asb13 rna, Rere rna, Luc7l2 rna, Srsf1 rna, Ccnc rna, Ebf4 rna, Chd4 rna, Mknk2 rna, Hadh rna, Scarf2 rna, 2310036O22Rik rna, Acsf2 rna, Cxcr4 rna, Ddi2 rna, Mtch2 rna, Zfp692 rna, Ifngr2 rna, March6 rna, Rundc3a rna, Snhg3 rna, Kpna2 rna, Sox15 rna, BC005537 rna, Hdac10 rna, Pcsk7 rna, Npm3 rna, Pfkl rna, Gabarap rna, Serpina10 rna, Ddx51 rna, Sdk2 rna, Csnk1g2 rna, Pi4ka rna, Rnf115 rna, Sumo3 rna, Gnpat rna, Masp2 rna, Tbrg4 rna, Vamp2 rna, Sdf2l1 rna, Alg9 rna, Cth rna, Parvg rna, Tssk5 rna, Sh3rf1 rna, Zranb2 rna, Sec24c rna, Recql5 rna, Psmd6 rna, Parl rna, Rsl24d1 rna, Rnf5 rna, Mdn1 rna, Rab4b rna, Rexo1 rna, Thumpd3 rna, Atp13a2 rna, Pou2af1 rna, Timm23 rna, Chd3 rna, Tmbim6 rna, Ifrd2 rna, Srsf5 rna, Gnas rna, Smg5 rna, Hnrnpab rna, Mal rna, Pex19 rna, Srpr rna, Rnf4 rna, Olfr1163 rna, Traf2 rna, Bap1 rna, Aspa rna, Shisa5 rna, Acaca rna, Ddx50 rna, Olfr684 rna, Rbx1 rna, Coq6 rna, Dtnb rna, Eif4g1 rna, Morc2a rna, Opn5 rna, Anapc2 rna, Lrrc33 rna, Rabggtb rna, Pdia6 rna, Tcf3 rna, Glt8d1 rna, Wdr61 rna, Inhbb rna, Adnp2 rna, Ilf3 rna, Ubp1 rna, Ranbp3 rna, R3hdm1 rna, Mcm7 rna, Xrn2 rna, Hiat1 rna, Mcm4 rna, Pa2g4 rna, P2rx4 rna, Dand5 rna, Slc29a1 rna, Elovl1 rna, Ccna2 rna, Rbm38 rna, Dtymk rna, Appbp2 rna, ORF61 rna, Mef2d rna, Mkrn1 rna, Tkt rna, Ddx49 rna, Dgkz rna, Amy1 rna, Nat10 rna, Ankzf1 rna, Cabin1 rna, Ptp4a2 rna, Lactb2 rna, Pml rna, Imp3 rna, Polr2d rna, Bst2 rna, Emd rna, 2010204K13Rik rna, D4Wsu53e rna, Lrrc71 rna, Rcl1 rna, Arhgap23 rna, Ahcy rna, Bhlhe40 rna, Cyb5r1 rna, Bag3 rna, Ivns1abp rna, Lphn1 rna, Ak2 rna, Spcs3 rna, Tug1 rna, Nedd8 rna, B4galt1 rna, Pitpnm2 rna, 2410001C21Rik rna, Actc1 rna, Rasal1 rna, Rnf123 rna, TDPOZ1 rna, 1300001I01Rik rna, Xrcc6bp1 rna, Rer1 rna, Cyb5b rna, Pcnp rna, Stmn1 rna, Nup62 rna, Gna11 rna, Ncapd2 rna, Dpp7 rna, Vipas39 rna, Arfgap1 rna, Cd72 rna, Mll2 rna, Klhdc2 rna, Mll3 rna, Rmnd1 rna, 2810008D09Rik rna, Wdr77 rna, Slc35c2 rna, Tlk2 rna, Pdcd6 rna, Irf3 rna, Rgl2 rna, Rrnad1 rna, Clk1 rna, BC005624 rna, Zcchc17 rna, Fermt3 rna, Dync1li1 rna, Ing4 rna, Ace rna, Mettl22 rna, Tef rna, Dnaja3 rna, Pafah1b3 rna, Pdcd11 rna, Atp2a1 rna, Sall1 rna, Ctsa rna, Atg4d rna, Rbm6 rna, Slc25a12 rna, Psmb7 rna, Dctn2 rna, Ino80 rna, Chtop rna, Fbxl3 rna, Bmi1 rna, Csnk1d rna, Arl1 rna, Clcn4-2 rna, Tuba3a rna, Oxct1 rna, Trim25 rna, Tbc1d23 rna, Pnp rna, Mbtd1 rna, Trim11 rna, Akt3 rna, Kif1c rna, Prpsap1 rna, Smap2 rna, Larp1 rna, Olfr456 rna, Supt4h1 rna, Spata2 rna, Uhrf1bp1l rna, Sae1 rna). rna immunoprecipitation, B cell, spleen, PMID 23553835